Organism: Homo sapiens
Category: Metabolic

Description:
Metabolites of Haloprogin are predicted with biotransformer.

Proteins:
Cytochrome P450 3A4 (CYP3A4, P08684)

Compounds and other labels in the diagram:
Haloprogin; Liver

References:
PMID 35536252

Pathway: Haloprogin Predicted Metabolism Pathway new (PW176063)